ModelSEED model template for archaea, version 6. Each reaction is followed by the functional roles that bring it into a model.

H2O + Inositol 1,3-bisphosphate => Phosphate + 2 H+ + Inositol 1-phosphate (rxn02388; conditional)
H2O + Inositol 1-phosphate => Phosphate + L-Inositol (rxn00881; conditional)
  requires: Inositol-1-monophosphatase (EC 3.1.3.25)
ATP + L-Inositol => ADP + H+ + Inositol 1-phosphate (rxn00878; conditional)
ATP + Inositol 3,4,5,6-tetrakisphosphate => ADP + Inositol 1,3,4,5,6-pentakisphosphate (rxn02490; conditional)
ADP + Phytate <=> ATP + Inositol 1,3,4,5,6-pentakisphosphate (rxn03519; conditional)
H2O + Phytate => Phosphate + H+ + Inositol 1,2,4,5,6-pentakisphosphate (rxn02417; conditional)
ATP + 5-Dehydro-2-deoxy-D-gluconate => ADP + H+ + DKHP (rxn03023; conditional)
  requires: 5-keto-2-deoxygluconokinase (EC 2.7.1.92)
DKHP <=> Glycerone-phosphate + 3-Oxopropanoate (rxn01176; conditional)
  requires: 5-keto-2-deoxy-D-gluconate-6 phosphate aldolase [form 2] (EC 4.1.2.29) OR 5-keto-2-deoxy-D-gluconate-6 phosphate aldolase (EC 4.1.2.29)
D-glucose-6-phosphate <=> Inositol 3-phosphate (rxn05072; conditional)
  requires: Inositol-1-phosphate synthase (EC 5.5.1.4)
H2O + Inositol 3-phosphate => Phosphate + L-Inositol (rxn00883; conditional)
  requires: Inositol-1-monophosphatase (EC 3.1.3.25)
NAD + L-Inositol <=> NADH + H+ + 2-Inosose (rxn00879; conditional)
  requires: Myo-inositol 2-dehydrogenase (EC 1.1.1.18) OR inositol 2-dehydrogenase (EC 1.1.1.18) OR Myo-inositol 2-dehydrogenase 1 (EC 1.1.1.18) OR Myo-inositol 2-dehydrogenase like (EC 1.1.1.18)
2-Inosose => H2O + DKDI (rxn02007; conditional)
  requires: Inosose dehydratase (EC 4.2.1.44)
ATP + 1-Phosphatidyl-1D-myo-inositol 5-phosphate => ADP + Phosphatidylinositol-4,5-bisphosphate (rxn06977; conditional)
H2O + Phosphatidylinositol-4,5-bisphosphate => Phosphate + H+ + Phosphatidylinositol 4-phosphate (rxn06682; conditional)
ATP + Phosphatidylinositol 4-phosphate => ADP + Phosphatidylinositol-4,5-bisphosphate (rxn06389; conditional)
ATP + Phosphatidylinositol-4,5-bisphosphate => ADP + Phosphatidylinositol-3,4,5-trisphosphate (rxn06721; conditional)
H2O + Phosphatidylinositol-3,4,5-trisphosphate => Phosphate + H+ + Phosphatidylinositol-4,5-bisphosphate (rxn06716; conditional)
5-Deoxy glucuronic acid <=> DKH (rxn12146; conditional)
  requires: 5-deoxy-glucuronate isomerase (EC 5.3.1.-) OR 5-deoxy-glucuronate isomerase (EC 5.3.1.30)
H2O + DKDI => H+ + 5-Deoxy glucuronic acid (rxn12147; conditional)
  requires: Epi-inositol hydrolase (EC 3.7.1.-)
H2O + Inositol 4-phosphate => Phosphate + L-Inositol (rxn00882; conditional)
  requires: Inositol-1-monophosphatase (EC 3.1.3.25)
S-Adenosyl-L-methionine + L-Inositol <=> S-Adenosyl-homocysteine + H+ + 1-O-Methyl-myo-inositol (rxn00884; conditional)
S-Adenosyl-L-methionine + L-Inositol <=> S-Adenosyl-homocysteine + H+ + 3-O-Methyl-myo-inositol (rxn00885; conditional)
H2O + Phytate => Phosphate + H+ + Inositol 1,2,3,5,6-pentakisphosphate (rxn02418; conditional)
H2O + Inositol 1,4-bisphosphate => Phosphate + 2 H+ + Inositol 4-phosphate (rxn02434; conditional)
H2O + Ins(1,4,5)P3 => Phosphate + H+ + Inositol 1,4-bisphosphate (rxn02435; conditional)
H2O + Inositol 1,3,4-trisphosphate => Phosphate + H+ + Inositol 3,4-bisphosphate (rxn02455; conditional)
H2O + Inositol 3,4-bisphosphate => Phosphate + 2 H+ + Inositol 3-phosphate (rxn03035; conditional)
ATP + Inositol 1,3,4-trisphosphate => ADP + Inositol 1,3,4,5-tetrakisphosphate (rxn02456; conditional)
H2O + Inositol 1,3,4,5-tetrakisphosphate => Phosphate + H+ + Inositol 1,3,4-trisphosphate (rxn02458; conditional)
ATP + Inositol 1,3,4-trisphosphate => ADP + Inositol 1,3,4,6-tetrakisphosphate (rxn02457; conditional)
ATP + Inositol 1,3,4,6-tetrakisphosphate => ADP + Inositol 1,3,4,5,6-pentakisphosphate (rxn02489; conditional)
ATP + Inositol 1,4,5,6-tetrakisphosphate => ADP + Inositol 1,3,4,5,6-pentakisphosphate (rxn04041; conditional)
ATP + Ins(1,4,5)P3 => ADP + Inositol 1,3,4,5-tetrakisphosphate (rxn02460; conditional)
H2O + Inositol 1,3,4,5-tetrakisphosphate => Phosphate + H+ + Ins(1,4,5)P3 (rxn02461; conditional)
ATP + Ins(1,4,5)P3 => ADP + Inositol 1,4,5,6-tetrakisphosphate (rxn04040; conditional)
ATP + 1-Phosphatidyl-myo-inositol => ADP + Phosphatidylinositol 4-phosphate (rxn06365; conditional)
ATP + Phosphatidylinositol 4-phosphate => ADP + 1-Phosphatidyl-1D-myo-inositol 3,4-bisphosphate (rxn06972; conditional)
H2O + 1-Phosphatidyl-1D-myo-inositol 3,4-bisphosphate => Phosphate + H+ + 1-Phosphatidyl-1D-myo-inositol 3-phosphate (rxn07230; conditional)
H2O + 1-Phosphatidyl-1D-myo-inositol 3-phosphate => Phosphate + H+ + 1-Phosphatidyl-myo-inositol (rxn06367; conditional)
ATP + 1-Phosphatidyl-myo-inositol => ADP + 1-Phosphatidyl-1D-myo-inositol 3-phosphate (rxn06366; conditional)
ATP + 1-Phosphatidyl-1D-myo-inositol 3-phosphate => ADP + 1-Phosphatidyl-1D-myo-inositol 3,5-bisphosphate (rxn06976; conditional)
2 ATP + 1-Phosphatidyl-1D-myo-inositol 3-phosphate => 2 ADP + Phosphatidylinositol-3,4,5-trisphosphate (rxn11999; gapfilling)

These steps belong to the pathway Inositol phosphate metabolism.